MNXR193825: arsenite methyltransferase

Reaction: S-adenosyl-L-homocysteine + H(+) + 3 glutathione + an oxidized thioredoxin + methylarsonous acid = S-adenosyl-L-methionine + a reduced thioredoxin + arsenic triglutathione + 2 H2O
Mass and charge balanced.
Compounds:
- S-adenosyl-L-homocysteine (MNXM1102167; chebi:57856), C14H20N6O5S, charge 0, SMILES NC1=NC=NC2=C1N=CN2[C@@H]1O[C@H](CSCC[C@H]([NH3+])C(=O)[O-])[C@@H](O)[C@H]1O
- H(+) (MNXM1; mnx:PROTON), H, charge 1, SMILES [H+]
- glutathione (MNXM490899; chebi:57925), C10H16N3O6S, charge -1, SMILES [NH3+][C@@H](CCC(=O)N[C@@H](CS)C(=O)NCC(=O)[O-])C(=O)[O-]
- an oxidized thioredoxin (MNXM729078; metacycM:Ox-Thioredoxin), C10H12N4O4S2*4, charge 0, SMILES [*]NC1CSSCC(C([*])=O)NC(=O)C([*])NC(=O)C([*])NC1=O
- methylarsonous acid (MNXM732490; chebi:17826), CH5AsO2, charge 0, SMILES [H]O[As](O[H])C([H])([H])[H]
- S-adenosyl-L-methionine (MNXM1363767; chebi:59789), C15H23N6O5S, charge 1, SMILES C[S+](CC[C@H]([NH3+])C(=O)[O-])C[C@H]1O[C@@H](N2C=NC3=C2N=CN=C3N)[C@H](O)[C@@H]1O
- a reduced thioredoxin (MNXM741335; metacycM:Red-Thioredoxin), C10H14N4O4S2*4, charge 0, SMILES [*]NC(CS)C(=O)NC([*])C(=O)NC([*])C(=O)NC(CS)C([*])=O
- arsenic triglutathione (MNXM819597; chebi:183640), C30H45AsN9O18S3, charge -3, SMILES [NH3+][C@@H](CCC(=O)N[C@@H](CS[As](SC[C@H](NC(=O)CC[C@H]([NH3+])C(=O)[O-])C(=O)NCC(=O)[O-])SC[C@H](NC(=O)CC[C@H]([NH3+])C(=O)[O-])C(=O)NCC(=O)[O-])C(=O)NCC(=O)[O-])C(=O)[O-]
- H2O (WATER; mnx:WATER), H2O, charge 0, SMILES [H]O[H]
EC numbers: 2.1.1.137 (arsenite methyltransferase)

The same reaction in each source database:
- MetaCyc RXN-22330: S-adenosyl-L-methionine + arsenic triglutathione + a reduced thioredoxin + 2 H2O => S-adenosyl-L-homocysteine + methylarsonous acid + an oxidized thioredoxin + H+ + 3 glutathione
